Relations of Homo sapiens TATDN2P3 in Comparative Toxicogenomics Database, through Pathway Commons

TATDN2P3 is affected by 3,3',5,5'-tetrabromobisphenol A [PMID 33476716].